Muc19 (MGI:MGI:2676278)
GO-CAM causal activity model. Organism: Mus musculus.

Annotated activities:
- Muc19 acts causally upstream of or within negative regulation of inflammatory response [mutant phenotype: PMID 9110981]
- Muc19 acts causally upstream of or within cell differentiation involved in salivary gland development (occurs in sublingual duct; results in acquisition of features of mucus secreting cell) [mutant phenotype: PMID 12847143]
- Muc19 acts causally upstream of or within hematopoietic progenitor cell differentiation [genetic interaction: PMID 24029230]
- Muc19 has no recorded molecular function [no data found: GO_REF:0000015]
- Muc19 acts causally upstream of or within cell differentiation involved in salivary gland development [mutant phenotype: PMID 23580649]
Other statements:
- Muc19 has no recorded location [no data found: GO_REF:0000015]